4-hydroxythreonine-4-phosphate dehydrogenase (gene PDXA, UniProt Q9ZJ28, HMDBP12844); also called 4-(phosphohydroxy)-L-threonine dehydrogenase

Organism: Helicobacter pylori J99
EC: 1.1.1.262
Specific function: Catalyzes the NAD(P)-dependent oxidation of 4-(phosphooxy)-L-threonine (HTP) into 2-amino-3-oxo-4-(phosphooxy)butyric acid which spontaneously decarboxylates to form 3-amino-2-oxopropyl phosphate (AHAP).
Domains: PdxA (PF04166)

Associated metabolites
D-Erythrose

Pathways
Biosynthesis of cofactors (map01240); pyridoxine 5'-phosphate biosynthesis; Vitamin B6 metabolism (map00750)

Gene Ontology
Biological process: pyridoxal phosphate biosynthetic process; pyridoxine biosynthetic process
Cellular component: cytoplasm
Molecular function: cobalt ion binding; 4-hydroxythreonine-4-phosphate dehydrogenase activity; zinc ion binding; magnesium ion binding; NAD binding

References
PMID 9923682